Organism: Toxoplasma gondii ME49
Source: Library of Apicomplexan Metabolic Pathways (LAMP)

Enzymes:
- Vacuolar ATP synthase 54 kDa proteolipid subunit; EC Number: 3.6.3.14; Gene id: TGME49_208590; Protein localisation: Plasma membrane; Localisation data source: Previous publication
- Vacuolar ATP synthase 16 kDa proteolipid subunit; EC Number: 3.6.3.14; Gene id: TGME49_212310; Protein localisation: Plasma membrane; Localisation data source: Previous publication
- Vacuolar ATP synthase subunit B; EC Number: 3.6.3.14; Gene id: TGME49_219800; Protein localisation: Cytoskeleton; Localisation data source: Previous publication
- Vacuolar type H+-ATPase proteolipid subunit; EC Number: 3.6.3.14; Gene id: TGME49_023250
- Vacuolar ATP synthase subunit I; EC Number: 3.6.3.14; Gene id: TGME49_232830; Protein localisation: Plasma membrane; Localisation data source: Previous publication
- Vacuolar ATP synthase subunit G1; EC Number: 3.6.3.14; Gene id: TGME49_246560; Protein localisation: Cytosol; Localisation data source: Previous publication
- Vacuolar ATP synthase subunit H; EC Number: 3.6.3.14; Gene id: TGME49_251470
- Vacuolar ATP synthase catalytic subunit A; EC Number: 3.6.3.14; Gene id: TGME49_256970; Protein localisation: Cytoskeleton; Localisation data source: Previous publication
- Vacuoloar ATP synthase AC39 subunit; EC Number: 3.6.3.14; Gene id: TGME49_259010; Protein localisation: Cytoskeleton; Localisation data source: Previous publication
- Vacuolar ATP synthase subunit D; EC Number: 3.6.3.14; Gene id: TGME49_281920; Protein localisation: Cytosol; Localisation data source: Previous publication
- Vacuolar ATP synthase subunit I; EC Number: 3.6.3.14; Gene id: TGME49_290720; Protein localisation: Plasma membrane; Localisation data source: Previous publication
- Vacuolar ATP synthase 22 kDa proteolipid subunit; EC Number: 3.6.3.14; Gene id: TGME49_291310
- Vacuolar ATP synthase subunit E; EC Number: 3.6.3.14; Gene id: TGME49_305290; Protein localisation: Cytosol; Localisation data source: Previous publication
- Vacuolar ATP synthase subunit F; EC Number: 3.6.3.14; Gene id: TGME49_310960; Protein localisation: Cytosol; Localisation data source: Previous publication
- Vacuolar ATP synthase subunit C; EC Number: 3.6.3.14; Gene id: TGME49_315620; Protein localisation: Cytosol; Localisation data source: Previous publication

This is the pathway Vacuolar-ATPase

Vacuolar-H+-ATPase is an enzyme complex found in organelles such as lysosomes and endosomes and in plasma membranes of eukaryotes. These V-ATPases couple the energy generated from ATP hydrolysis to pump protons across the membranes. They can serve many functions such as Ca2+ uptake, pH homeostasis and coupled transport. They have two domains V0 and V1 like the mitochondrial ATP synthase complexes (F0 and F1 domains). The V0 domain has five subunits and V1 has eight subunits. Of these, only the S1 subunit of V0 domain is missing in Toxoplasma gondii genome.
